MNXR119182: protein-N(pi)-phosphohistidine--D-mannose phosphotransferase

Reaction: alpha-D-mannopyranose [side 1] + an [HPr protein]-Npi-phospho-L-histidine [side 2] = alpha-D-mannose 6-phosphate [side 2] + an [HPr]-L-histidine [side 2]
Mass and charge balanced. Transport between compartments.
Compounds:
- alpha-D-mannopyranose (MNXM1364106; chebi:28729), C6H12O6, charge 0, SMILES OC[C@H]1O[C@H](O)[C@@H](O)[C@@H](O)[C@@H]1O
- an [HPr protein]-Npi-phospho-L-histidine (MNXM162243; metacycM:Hpr-pi-phospho-L-histidines), C6H6N3O4P*2, charge -2, SMILES [*]N[C@@H](CC1=CN=CN1P(=O)([O-])[O-])C([*])=O
- alpha-D-mannose 6-phosphate (MNXM1364108; chebi:60332), C6H11O9P, charge -2, SMILES O=P([O-])([O-])OC[C@H]1O[C@H](O)[C@@H](O)[C@@H](O)[C@@H]1O
- an [HPr]-L-histidine (MNXM162244; metacycM:Hpr-Histidine), C6H7N3O*2, charge 0, SMILES [*]N[C@@H](CC1=CNC=N1)C([*])=O
EC numbers: 2.7.1.191 (protein-N(pi)-phosphohistidine--D-mannose phosphotransferase)

The same reaction in each source database:
- MetaCyc RXN-15164: an [HPr protein]-Npi-phospho-L-histidine [inside] + alpha-D-mannopyranose [outside] => alpha-D-mannopyranose 6-phosphate [inside] + an [HPr]-L-histidine [inside]
